Left side:
- 7-(2'-oxo-heptyl)-1,N(2)-ethenoguanine [7-(2'-oxo-heptyl)-1,N2-ethenoguanine]: CHEBI:233227; formula C14H17N5O2, charge 0; SMILES CCCCCC(=O)Cc1c[nH]c2nc3[nH]cnc3c(=O)n12
- O2 [dioxygen]: CHEBI:15379; formula O2, charge 0; SMILES O=O
- H2O [water]: CHEBI:15377; formula H2O, charge 0; SMILES O
Right side:
- 7-(2'-oxo-heptyl)-2-oxo-ethenoguanine: CHEBI:233228; formula C14H17N5O3, charge 0; SMILES CCCCCC(=O)Cc1c[nH]c2nc3[nH]c(=O)[nH]c3c(=O)n12
- H2O2 [hydrogen peroxide]: CHEBI:16240; formula H2O2, charge 0; SMILES OO
Reaction SMILES (left to right): CCCCCC(=O)CC1=CNC2=NC3=C(N=CN3)C(=O)N12.O=O.[H]O[H]>>CCCCCC(=O)CC1=CNC2=NC3=C(NC(=O)N3)C(=O)N12.[H]OO[H]
Status: approved, chemically balanced.

Literature: PMID:19132922

These participants make up RHEA:83639: 7-(2'-oxo-heptyl)-1,N(2)-ethenoguanine + O2 + H2O = 7-(2'-oxo-heptyl)-2-oxo-ethenoguanine + H2O2
